PHACTR3 (Homo sapiens): relations recorded in Comparative Toxicogenomics Database
Gene-to-gene relations here were derived automatically, often by joining two papers through a shared chemical. They need not mean that one gene acts on the other.

PHACTR3 has its expression controlled by NOG [PMID 27188386].
PHACTR3 is affected by 17beta-estradiol [PMID 20660070]; 8-Br-cAMP [PMID 22079614]; CGP 52608 [PMID 28238834]; Copper [PMID 20971185]; S-(1,2-dichlorovinyl)-L-cysteine [PMID 35811015]; aflatoxin B1 [PMID 27153756, 30157460]; aristolochic acid A [PMID 33212167]; atrazine [PMID 22378314]; avobenzone [PMID 31016361]; benzo[a]pyrene [PMID 27901495]; butan-1-ol [PMID 29432896]; cadmium atom [PMID 35301059]; diazinon [PMID 22964155]; dorsomorphin [PMID 27188386]; ethanol [PMID 29432896]; ethylparaben [PMID 37690743]; formaldehyde [PMID 20655997]; isobutanol [PMID 29432896]; leflunomide [PMID 28988120]; lipopolysaccharide [PMID 35811015]; progesterone [PMID 20660070]; sodium arsenite [PMID 28589171]; trichostatin A [PMID 24935251]; triclosan [PMID 30510588]; valproic acid [PMID 21427059, 23179753, 25979313, 26272509, 27188386, 29154799].
PHACTR3 is in a complex with RORA.